CALY (Homo sapiens): relations recorded in Comparative Toxicogenomics Database
Pathway Commons computed the links between genes from records about chemicals. Many just mean that two genes share a chemical or a treatment in the cited papers.

CALY catalyses a step that follows the step catalysed by NPPB [PMID 16333235, 20339970, 30753204]; VDR [PMID 27450565, 30753204].
CALY catalyses a step that precedes the step catalysed by COMT [PMID 10064789, 11160877, 30753204]; MAOA [PMID 26721607, 30753204]; MAOB [PMID 26721607, 30036687, 30753204]; SCT [PMID 16168596, 30753204]; SULT1A1 [PMID 10623578, 30753204]; SULT1A3 [PMID 10623578, 11181495, 14570759, 19646966, 30753204].
CALY changes the state of ADRA1A [PMID 8183249, 15672411, 20030735, 30753204]; ADRA1B [PMID 20030735, 30753204]; ADRA1D [PMID 8183249, 20030735, 30753204]; ADRA2A [PMID 20030735, 30753204]; ADRA2B [PMID 20030735, 30753204]; ADRA2C [PMID 20030735, 30753204]; ADRB1 [PMID 8096834, 14730417, 30753204]; ADRB2 [PMID 12920204, 14730417, 30753204]; ADRB3 [PMID 1682311, 7815362, 14730417, 30753204]; CASP3 [PMID 15198987, 17603292, 30753204]; DRD1 [PMID 12887611, 15985612, 30753204]; DRD2 [PMID 19439595, 30753204]; DRD3 [PMID 30102254, 30753204, 31323226]; DRD4 [PMID 30102254, 30753204, 31323226]; GCLC [PMID 23377617, 30753204]; HTR3A [PMID 17360702, 30753204]; HTR3B [PMID 17360702, 30753204]; INS [PMID 18645345, 30753204]; MAPT [PMID 16180106, 30753204]; PARP1 [PMID 15198987, 17603292, 19410601, 22987761, 23377617, 30753204 and 1 more]; PTK2 [PMID 10728402, 17136323, 18194434, 19135123, 19410601, 22987761 and 2 more]; SLC18A2 [PMID 7912402, 30753204]; SOD1 [PMID 23612299, 30753204].
CALY controls expression of EPHX2 [PMID 30753204].
CALY is affected by 17beta-estradiol [PMID 23019147, 32622090]; S-(1,2-dichlorovinyl)-L-cysteine [PMID 35811015]; acrylamide [PMID 32763439]; benzo[a]pyrene [PMID 27901495]; cisplatin [PMID 27392435]; ethylparaben [PMID 37690743]; lead(0) [PMID 28903495]; lipopolysaccharide [PMID 35811015]; valproic acid [PMID 25979313, 29154799].